enviPath rule 2-unsubstituted Quinoline derivative + 4-unsubstituted Quinoline derivative > Hydroquinolin-2-one derivative + Hydroquinolin-4-one derivative: [#1,#6:12]-[c:2]1[c:3]([H])[c:4]([H])[c:5]2[c:11]([H])[c:10]([H])[c:9]([H])[c:8]([H])[c:6]2:[n:1]:1>>[#1,#6:12]-[#6:2]1=[#6:3]-[#6:4](=O)[c:5]2[c:11]([H])[c:10]([H])[c:9]([H])[c:8]([H])[c:6]2[#7:1]1

[#1,#6:12]-[c:2]1[c:3]([H])[c:4]([H])[c:5]2[c:11]([H])[c:10]([H])[c:9]([H])[c:8]([H])[c:6]2:[n:1]:1
[#1,#6:12]-[#6:2]1=[#6:3]-[#6:4](=O)[c:5]2[c:11]([H])[c:10]([H])[c:9]([H])[c:8]([H])[c:6]2[#7:1]1